A drug

Properties
- Formula: C25H36N4O5S. HCl
- Exact mass: 540.2173
- Mol weight: 541.10

Efficacy
- Laxative, Serotonin receptor agonist

Targets
- HTR4

Pathways of the targets
- Calcium signaling pathway (hsa04020)
- Neuroactive ligand-receptor interaction (hsa04080)
- Serotonergic synapse (hsa04726)

The drug described above: Velusetrag hydrochloride (USAN)
KEGG drug D09694

Classification
- Target-based classification of drugs > G Protein-coupled receptors > Rhodopsin family > Serotonin > HTR4

Comment
- Treatment of constipation
- Chemical structure group: DG01336

Cross-references
- CAS: 866933-51-9
- PubChem: 124490434
- LigandBox: D09694
